Tricarboxylic acid cycle in Shewanella woodyi (strain ATCC 51908 / MS32)

Class: Carbohydrate metabolism

Sub-pathway: succinate from succinyl-CoA (ligase route)
Step 1 of 1: Succinate--CoA ligase [ADP-forming] subunit beta, gene sucC (Swoo_1839), UniProt B1KPH0, EC 6.2.1.5
  succinyl-CoA + ADP + phosphate => succinate + ATP + CoA [RHEA:17661]
  succinyl-CoA + GDP + phosphate => GTP + succinate + CoA [RHEA:22120]
  Cofactors: Mg(2+)
  Evidence for the pathway: by sequence model
